MNXR175471: membrane-bound glucose dehydrogenase

Reaction: beta-D-glucose (MNXM1364060) + a ubiquinone (MNXM731778) = D-glucono-1,5-lactone (MNXM1369177) + a ubiquinol (MNXM732273)
Not balanced or not checked.
Compounds:
- beta-D-glucose (MNXM1364060; chebi:15903), C6H12O6, charge 0, SMILES OC[C@H]1O[C@@H](O)[C@H](O)[C@@H](O)[C@@H]1O
- a ubiquinone (MNXM731778; metacycM:Ubiquinones), C14H17O4*, charge 0, SMILES [*]C/C(C)=C/CC1=C(C)C(=O)C(OC)=C(OC)C1=O
- D-glucono-1,5-lactone (MNXM1369177; chebi:16217), C6H10O6, charge 0, SMILES O=C1O[C@H](CO)[C@@H](O)[C@H](O)[C@H]1O
- a ubiquinol (MNXM732273; metacycM:Ubiquinols), C14H19O4*, charge 0, SMILES [*]C/C(C)=C/CC1=C(C)C(O)=C(OC)C(OC)=C1O
EC numbers: 1.1.5.2 (quinoprotein glucose dehydrogenase (PQQ, quinone))

The same reaction in each source database:
- ModelSEED rxn19778 (membrane-bound glucose dehydrogenase; D-glucose:ubiquinone oxidoreductase; GLUCDEHYDROG-RXN.c; Glucose dehydrogenase (pyrroloquinoline-quinone); Quinoprotein glucose dehydrogenase; bound glucose dehydrogenase; glucose dehydrogenase; glucose dehydrogenase (PQQ-dependent); glucose dehydrogenase (pyrroloquinoline-quinone); mGDH; quinoprotein D-glucose dehydrogenase; quinoprotein glucose dehydrogenase): beta-D-Glucose + Ubiquinones = Gluconolactone + Ubiquinols
- ModelSEED rxn19786 (membrane-bound glucose dehydrogenase; D-glucose:ubiquinone oxidoreductase; GLUCDEHYDROG-RXN.p; Glucose dehydrogenase (pyrroloquinoline-quinone); Quinoprotein glucose dehydrogenase; bound glucose dehydrogenase; glucose dehydrogenase; glucose dehydrogenase (PQQ-dependent); glucose dehydrogenase (pyrroloquinoline-quinone); mGDH; quinoprotein D-glucose dehydrogenase; quinoprotein glucose dehydrogenase): beta-D-Glucose + Ubiquinones = Gluconolactone + Ubiquinols
- ModelSEED rxn27880 (Quinoprotein glucose dehydrogenase; D-glucose:ubiquinone oxidoreductase; GLUCDEHYDROG-RXN.w; Glucose dehydrogenase (pyrroloquinoline-quinone); bound glucose dehydrogenase; glucose dehydrogenase; glucose dehydrogenase (PQQ-dependent); glucose dehydrogenase (pyrroloquinoline-quinone); mGDH; quinoprotein D-glucose dehydrogenase; quinoprotein glucose dehydrogenase): beta-D-Glucose + Ubiquinones = Gluconolactone + Ubiquinols
